premithramycin B lactone (cpd24312) in ModelSEED biochemistry

formula C53H72O25, charge 0, mass 1108.0; SMILES CO[C@@H]1C(O)=C(C(C)=O)OC(=O)[C@@]2(O[C@H]3C[C@@H](O[C@H]4C[C@@H](O[C@H]5C[C@](C)(O)[C@H](O)[C@@H](C)O5)[C@@H](O)[C@@H](C)O4)[C@H](O)[C@@H](C)O3)C(=O)c3c(cc4cc(O[C@H]5C[C@@H](O[C@H]6C[C@@H](O)[C@H](O)[C@@H](C)O6)[C@H](O)[C@@H](C)O5)c(C)c(O)c4c3O)C[C@@H]12; InChIKey BWNNJKJJQAJRNH-ZGFWTYNKSA-N

MetaCyc CPD-14354

Formed in:
- H2O [inside] + ATP [inside] + premithramycin B lactone [inside] => ADP [inside] + Phosphate [inside] + H+ [inside] + premithramycin B lactone [outside] (rxn18842, EC 3.6.3.44)
- NADPH + O2 + 2 H+ + Premithramycin B => H2O + NADP + premithramycin B lactone (rxn23631, EC 1.14.13.-)
Consumed in:
- H2O + premithramycin B lactone => CO2 + Mithramycin DK (rxn23633)